synaptophysin
KEGG ortholog K28145
Symbol: SYP

Genes in model organisms:
- Homo sapiens (human): SYP
- Mus musculus (house mouse): Syp
- Rattus norvegicus (rat): Syp
